Diacylglycerides (cpd26958) in ModelSEED biochemistry

formula C3H5O3R3, charge 0; SMILES *OCC(CO*)O*

Synonyms: a DAG(18:2/16:0); a DAG(18:2/16:1); a DAG(18:2/16:2); a DAG(18:2/16:3); a DAG(18:2/18:0); a DAG(18:2/18:1); a DAG(18:2/18:2); a DAG(18:2/18:3)

MetaCyc DAG-18-2-16-0S, DAG-18-2-16-1s, DAG-18-2-16-2s; ChEBI 17408, 18035

Formed in:
- H2O + Triacylglycerols <=> H+ + Carboxylates + Diacylglycerides (rxn24526, EC 3.1.1.3, 3.1.1.79)
- H2O + Triglyceride <=> H+ + Diacylglycerides + Fatty-Acids (rxn42930)
- H2O + a triacylglycerol <=> Carboxylic acid + H+ + Diacylglycerides (rxn48728)
- 3-Beta-Hydroxysterols + a triacylglycerol <=> 3-Beta-Hydroxysterol-Esters + Diacylglycerides (rxn49104)
- H2O + a 1,2-diacyl-sn-glycerol <=> Carboxylic acid + H+ + Diacylglycerides (rxn49222)
- H2O + 1,3-diacyl-sn-glycerol <=> Carboxylic acid + H+ + Diacylglycerides (rxn51094)
- H2O + a 1,2-diacylglycerol <=> Carboxylic acid + H+ + Diacylglycerides (rxn51918)
- Retinol + a triacyl-sn-glycerol <=> Retinyl ester + Diacylglycerides (rxn51959)
- H2O + monoacyl-sn-glycero-3-phosphate <=> Phosphate + Diacylglycerides (rxn52339)
- H2O + a monoacyl-sn-glycero-3-phosphocholine <=> H+ + Phosphocholine + Diacylglycerides (rxn53061)
- a (9Z,12Z)-octadecadienoyl-containing triacyl-sn-glycerol + an N-(omega-hydroxy-ultra-long chain fatty acyl)-sphingoid base <=> Diacylglycerides + an N-[omega-(9Z,12Z-octadecadienoyloxy)-O-ultra-long chain fatty acyl]-sphingoid base (rxn55072)
- a (9Z,12Z)-octadecadienoyl-containing triacyl-sn-glycerol + N-(28-hydroxyoctacosanoyl)-sphing-4-enine <=> Diacylglycerides + N-(28-(9Z,12Z-octadecadienoyloxy)-octacosanoyl)-sphing-4-enine (rxn55914)
- a (9Z,12Z)-octadecadienoyl-containing triacyl-sn-glycerol + N-(32-hydroxydotriacontanoyl)-sphing-4-enine <=> Diacylglycerides + N-(32-(9Z,12Z-octadecadienoyloxy)-dotricontanoyl)-sphing-4-enine (rxn55915)
- a (9Z,12Z)-octadecadienoyl-containing triacyl-sn-glycerol + N-(32-hydroxydotriacontenoyl)-sphing-4-enine <=> Diacylglycerides + an N-(32-(9Z,12Z-octadecadienoyloxy)-dotriacontenoyl)-sphing-4-enine (rxn55919)
- a (9Z,12Z)-octadecadienoyl-containing triacyl-sn-glycerol + an N-(34-hydroxytetratriacontenoyl)-sphing-4-enine <=> Diacylglycerides + an N-(34-(9Z,12Z-octadecadienoyloxy)-tetratriacontenoyl)-sphing-4-enine (rxn55920)
- a (9Z,12Z)-octadecadienoyl-containing triacyl-sn-glycerol + an N-(34-hydroxytetratriacontadienoyl)-sphing-4-enine <=> Diacylglycerides + an N-(34-(9Z,12Z-octadecadienoyloxy)-tetratriacontadienoyl)-sphing-4-enine (rxn55921)
- a (9Z,12Z)-octadecadienoyl-containing triacyl-sn-glycerol + an N-(36-hydroxyhexatriacontenoyl)-sphing-4-enine <=> Diacylglycerides + an N-(36-(9Z,12Z-octadecadienoyloxy)-hexatriacontenoyl)-sphing-4-enine (rxn55922)
- a (9Z,12Z)-octadecadienoyl-containing triacyl-sn-glycerol + an N-(36-hydroxyhexatriacontadienoyl)-sphing-4-enine <=> Diacylglycerides + an N-(36-(9Z,12Z-octadecadienoyloxy)-hexatriacontadienoyl)-sphing-4-enine (rxn55923)
- a (9Z,12Z)-octadecadienoyl-containing triacyl-sn-glycerol + an N-(38-hydroxyoctatriacontenoyl)-sphing-4-enine <=> Diacylglycerides + an N-(38-(9Z,12Z-octadecadienoyloxy)-octatriacontenoyl)-sphing-4-enine (rxn55924)
- a (9Z,12Z)-octadecadienoyl-containing triacyl-sn-glycerol + an N-(omega-hydroxy-ultra-long chain fatty acyl)-sphing-4-enine <=> Diacylglycerides + an N-(omega-(9Z,12Z-octadecadienoyloxy)-ultra-long chain fatty acyl)-sphing-4-enine (rxn55925)
- N-(30-hydroxytriacontanoyl)-sphing-4-enine + a (9Z,12Z)-octadecadienoyl-containing triacyl-sn-glycerol <=> N-(30-(9Z,12Z-octadecadienoyloxy)-tricontanoyl)-sphing-4-enine + Diacylglycerides (rxn55926)
- Triglyceride + N-(30-hydroxytriacontanoyl)-(6R)-6-hydroxysphingosine <=> Diacylglycerides + ceramide E(C30:0)OH(C18:1) (rxn57102)
- H2O + Triacylglycerols <=> H+ + Diacylglycerides + Fatty-Acids (rxn58558)
- Triglyceride + N-(30-hydroxytriacontanoyl)-sphing-4-enine <=> N-(30-(9Z,12Z-octadecadienoyloxy)-tricontanoyl)-sphing-4-enine + Diacylglycerides (rxn58971)
- Triglyceride + N-(30-hydroxytriacontanoyl)-phytosphingosine <=> Diacylglycerides + ceramide E(C30:0)OP(C18:0) (rxn59900)
- Triglyceride + N-(30-hydroxytriacontanoyl)-sphinganine <=> Diacylglycerides + ceramide E(C30:0)OdS(C18:0) (rxn60197)
- Triglyceride + an ultra-long-chain omega-hydroxyceramide <=> Diacylglycerides + an acylceramide (rxn60672)
Consumed in:
- H2O + Diacylglycerides <=> CPD-409 + Fatty-Acids (rxn23711, EC 3.1.1.-)
- H2O + Diacylglycerides <=> Carboxylates + Monoacylglycerols (rxn24525, EC 3.1.1.79)
- H2O + Diacylglycerides <=> H+ + Fatty-Acids + Monoacylglycerols (rxn42039, EC 3.1.1.79)
- H2O + Diacylglycerides <=> Carboxylic acid + H+ + Glycerol (rxn48971)
- ATP + Diacylglycerides <=> ADP + H+ + monoacyl-sn-glycero-3-phosphate (rxn49274)